Reaction: UDPglucose + Cyanidin 3-O-rutinoside <-> UDP + Cyanidin 3-O-rutinoside 5-O-beta-D-glucoside (SABIO-RK)